Kulyashov2020 - Genome-Scale Metabolic Model for Geobacillus icigianus (BioModels BIOMD0000001091): Fatty acid degradation
Organism: Geobacillus icigianus
23 reactions and 45 genes.
The model assigns no subsystems; reactions are grouped by the KEGG pathway of their KEGG reaction, so a group may be only a fragment of its pathway.

reaction | equation | compartment | EC | gene rule | PMID
(S)-3-Hydroxyhexadecanoyl-CoA:NAD+ oxidoreductase | (S)-3-Hydroxyhexadecanoyl-CoA + NAD ⇌ 3-Oxopalmitoyl-CoA + H+ + NADH | cytosol | 1.1.1.211, 1.1.1.35 | (EP10_12560 and KFX35510.1 and EP10_03770 and EP10_17485) or (EP10_12560 and EP10_03770 and KFX35510.1 and EP10_17485) | -
myristoyl-CoA:acetylCoA C-myristoyltransferase | Acetyl-CoA + Myristoyl-CoA ⇌ 3-Oxopalmitoyl-CoA + CoA | cytosol | 2.3.1.16, 2.3.1.155 | EP10_13755 or (EP10_17490 and EP10_18145 and EP10_03775 and EP10_12565) | -
Hexanoyl-CoA:acetyl-CoA C-acyltransferase | Acetyl-CoA + Hexanoyl-CoA ⇌ 3-Oxooctanoyl-CoA + CoA | cytosol | 2.3.1.16 | EP10_13755 or (EP10_03775 and EP10_12565 and EP10_18145 and EP10_17490) | -
(S)-hydroxyoctanoyl-CoA:NAD+ oxidoreductase | (S)-Hydroxyoctanoyl-CoA + NAD ⇌ 3-Oxooctanoyl-CoA + H+ + NADH | cytosol | 1.1.1.211, 1.1.1.35 | (EP10_12560 and KFX35510.1 and EP10_03770 and EP10_17485) or (EP10_12560 and KFX35510.1 and EP10_03770 and EP10_17485) | -
(S)-3-Hydroxybutanoyl-CoA:NAD+ oxidoreductase | (S)-3-Hydroxybutyryl-CoA + NAD ⇌ Acetoacetyl-CoA + H+ + NADH | cytosol | 1.1.1.211, 1.1.1.35 | (EP10_12560 and EP10_03770 and KFX35510.1 and EP10_17485) or (EP10_12560 and KFX35510.1 and EP10_03770 and EP10_17485) | -
Acetyl-CoA:acetyl-CoA C-acetyltransferase | 2 Acetyl-CoA ⇌ Acetoacetyl-CoA + CoA | cytosol | 2.3.1.9 | EP10_13755 or (EP10_03775 and EP10_12565 and EP10_18145 and EP10_17490) or (KFX35511.1 and EP10_17490 and KFX31217.1 and EP10_18145 and EP10_12565 and KFX31820.1 and EP10_03775 and KFX31002.1) | -
(S)-Hydroxydecanoyl-CoA hydro-lyase | (S)-Hydroxydecanoyl-CoA ⇌ (2E)-Decenoyl-CoA + H2O | cytosol | 4.2.1.17, 4.2.1.74 | EP10_18135 and KFX34218.1 and KFX33335.1 and EP10_09775 and EP10_06060 and KFX31668.1 and EP10_12550 and KFX33662.1 and KFX34694.1 and KFX32533.1 and EP10_14565 and KFX31000.1 and EP10_12545 and KFX32534.1 | -
(S)-3-Hydroxydodecanoyl-CoA hydro-lyase | (S)-3-Hydroxydodecanoyl-CoA ⇌ (2E)-Dodecenoyl-CoA + H2O | cytosol | 4.2.1.17, 4.2.1.74 | EP10_18135 and KFX34218.1 and KFX33335.1 and EP10_09775 and EP10_06060 and KFX31668.1 and EP10_12550 and KFX33662.1 and KFX34694.1 and KFX32533.1 and EP10_14565 and KFX31000.1 and EP10_12545 and KFX32534.1 | -
(S)-3-Hydroxytetradecanoyl-CoA:NAD+ oxidoreductase | (S)-3-Hydroxytetradecanoyl-CoA + NAD ⇌ 3-Oxotetradecanoyl-CoA + H+ + NADH | cytosol | 1.1.1.211, 1.1.1.35 | (EP10_12560 and EP10_03770 and KFX35510.1 and EP10_17485) or (EP10_12560 and KFX35510.1 and EP10_03770 and EP10_17485) | -
Lauroyl-CoA:acetyl-CoA C-acyltransferase | Acetyl-CoA + Lauroyl-CoA ⇌ 3-Oxotetradecanoyl-CoA + CoA | cytosol | 2.3.1.16 | EP10_13755 or (EP10_03775 and EP10_12565 and EP10_18145 and EP10_17490) | -
(S)-3-Hydroxyhexadecanoyl-CoA hydro-lyase | (S)-3-Hydroxyhexadecanoyl-CoA ⇌ H2O + (2E)-Hexadecenoyl-CoA | cytosol | 4.2.1.17, 4.2.1.74 | EP10_18135 and KFX34218.1 and EP10_12545 and KFX33335.1 and EP10_09775 and EP10_06060 and KFX31668.1 and EP10_12550 and KFX33662.1 and KFX32533.1 and EP10_14565 and KFX31000.1 and KFX34694.1 and KFX32534.1 | -
primary | 1-Alcohol + NAD ⇌ RCHO + H+ + NADH | cytosol | 1.1.1.71, 1.1.1.1 | KFX34733.1 and KFX34691.1 and KFX31005.1 and KFX31594.1 and EP10_06275 and EP10_06035 and KFX36073.1 and EP10_18160 | -
(S)-hydroxydecanoyl-CoA:NAD+ oxidoreductase | (S)-Hydroxydecanoyl-CoA + NAD ⇌ 3-Oxodecanoyl-CoA + H+ + NADH | cytosol | 1.1.1.211, 1.1.1.35 | (EP10_12560 and EP10_03770 and KFX35510.1 and EP10_17485) or (EP10_12560 and EP10_03770 and KFX35510.1 and EP10_17485) | -
Octanoyl-CoA:acetyl-CoA C-acyltransferase | Acetyl-CoA + Octanoyl-CoA ⇌ 3-Oxodecanoyl-CoA + CoA | cytosol | 2.3.1.16 | EP10_13755 or (EP10_03775 and EP10_12565 and EP10_18145 and EP10_17490) | -
Palmitate:CoA ligase (AMP-forming) | ATP + CoA + Palmitate → AMP + H+ + Palmitoyl-CoA + PPi | cytosol | 6.2.1.3 | (EP10_18120 and EP10_08370 and EP10_17465 and EP10_16615 and EP10_16610 and EP10_09785 and EP10_02005 and EP10_07685) or EP10_08370 | -
(S)-Hydroxyoctanoyl-CoA hydro-lyase | (S)-Hydroxyoctanoyl-CoA ⇌ H2O + (2E)-Octenoyl-CoA | cytosol | 4.2.1.17, 4.2.1.74 | EP10_18135 and KFX34218.1 and KFX33335.1 and EP10_09775 and EP10_06060 and KFX31668.1 and EP10_12550 and KFX33662.1 and KFX34694.1 and KFX32533.1 and EP10_14565 and KFX31000.1 and EP10_12545 and KFX32534.1 | -
Decanoyl-CoA:acetyl-CoA C-acyltransferase | Acetyl-CoA + Decanoyl-CoA ⇌ 3-Oxododecanoyl-CoA + CoA | cytosol | 2.3.1.16 | EP10_13755 or (EP10_17490 and EP10_18145 and EP10_03775 and EP10_12565) | -
(S)-3-hydroxydodecanoyl-CoA:NAD+ oxidoreductase | (S)-3-Hydroxydodecanoyl-CoA + NAD ⇌ 3-Oxododecanoyl-CoA + H+ + NADH | cytosol | 1.1.1.211, 1.1.1.35 | (EP10_12560 and KFX35510.1 and EP10_03770 and EP10_17485) or (EP10_12560 and EP10_03770 and KFX35510.1 and EP10_17485) | -
(S)-hydroxyhexanoyl-CoA:NAD+ oxidoreductase | (S)-Hydroxyhexanoyl-CoA + NAD ⇌ 3-Oxohexanoyl-CoA + H+ + NADH | cytosol | 1.1.1.211, 1.1.1.35 | (EP10_12560 and KFX35510.1 and EP10_03770 and EP10_17485) or (EP10_12560 and EP10_03770 and KFX35510.1 and EP10_17485) | -
butanoyl-CoA:acetyl-CoA C-butanoyltransferase | Acetyl-CoA + Butyryl-CoA ⇌ 3-Oxohexanoyl-CoA + CoA | cytosol | 2.3.1.9, 2.3.1.16 | EP10_13755 or (EP10_03775 and EP10_12565 and EP10_18145 and EP10_17490) or (KFX35511.1 and EP10_17490 and KFX31217.1 and EP10_18145 and EP10_12565 and KFX31820.1 and EP10_03775 and KFX31002.1) | -
(S)-3-Hydroxytetradecanoyl-CoA hydro-lyase | (S)-3-Hydroxytetradecanoyl-CoA ⇌ H2O + (2E)-Tetradecenoyl-CoA | cytosol | 4.2.1.17, 4.2.1.74 | EP10_18135 and KFX34218.1 and KFX33335.1 and EP10_09775 and EP10_06060 and KFX31668.1 and EP10_12550 and KFX33662.1 and KFX34694.1 and KFX32533.1 and EP10_14565 and KFX31000.1 and EP10_12545 and KFX32534.1 | -
(S)-3-Hydroxybutanoyl-CoA hydro-lyase | (S)-3-Hydroxybutyryl-CoA ⇌ Crotonyl-CoA + H2O | cytosol | 4.2.1.17, 4.2.1.-, 4.2.1.55 | EP10_18135 and KFX34218.1 and KFX33335.1 and EP10_09775 and EP10_06060 and KFX31668.1 and EP10_12550 and KFX33662.1 and KFX34694.1 and KFX32533.1 and EP10_14565 and KFX31000.1 and EP10_12545 and KFX32534.1 | -
Butanoyl-CoA:oxygen 2-oxidoreductase | Crotonyl-CoA + FADH2 → Butyryl-CoA + FAD + H+ | cytosol | 1.3.99.3, 1.3.99.2, 1.3.99.-, 1.3.3.6, 1.3.8.1 | EP10_08375 and KFX31270.1 | -